Curated chemical-gene interactions, Comparative Toxicogenomics Database
Organism: Rattus norvegicus

Effects on cell and tissue processes:
- [Isoniazid results in increased bile acid metabolic process] which results in increased abundance of the compound, in Liver (PMID 32673658)
- [Troglitazone results in decreased bile acid secretion] which results in increased abundance of the compound, in Serum (PMID 29146462)

Compound: taurohyodeoxycholic acid (MeSH C083510)
